One subsystem of OptFlux repository model iRsp1095, a genome-scale metabolic model of an organism that the file does not name: 151 reactions.

1. Riboflavin transport via diffusion
   Riboflavin [extracellular] ⇌ Riboflavin [periplasm]

2. Guanine transport via diffusion
   Guanine [extracellular] ⇌ Guanine [periplasm]

3. Hypoxanthine transport via diffusion
   Hypoxanthine [extracellular] ⇌ Hypoxanthine [periplasm]

4. Xanthine transport via diffusion
   Xanthine [extracellular] ⇌ Xanthine [periplasm]

5. Adenine transport via diffusion
   Adenine [extracellular] ⇌ Adenine [periplasm]

6. Thymine transport via diffusion
   Thymine [extracellular] ⇌ Thymine [periplasm]

7. D-Glucuronate transport via diffusion
   D-Glucuronate [extracellular] ⇌ D-Glucuronate [periplasm]

8. Gluconate transport via diffusion
   D-Gluconicacid [extracellular] ⇌ D-Gluconicacid [periplasm]

9. Potassium transport via diffusion
   Potassium [extracellular] ⇌ Potassium [periplasm]

10. (S)-Lactate transport via diffusion
   (S)-Lactate [extracellular] ⇌ (S)-Lactate [periplasm]

11. (R)-Lactate transport via diffusion
   (R)-Lactate [extracellular] ⇌ (R)-Lactate [periplasm]

12. Magnesium transport via diffusion
   Magnesium [extracellular] ⇌ Magnesium [periplasm]

13. (R)-Malate transport via diffusion
   (R)-Malate [extracellular] ⇌ (R)-Malate [periplasm]

14. Benzoate transport via diffusion
   Benzoate [extracellular] ⇌ Benzoate [periplasm]

15. Cytosine transport via diffusion
   Cytosine [extracellular] ⇌ Cytosine [periplasm]

16. Uracil transport via diffusion
   Uracil [extracellular] ⇌ Uracil [periplasm]

17. Urea transport via diffusion
   Urea [extracellular] ⇌ Urea [periplasm]

18. Beta-Alanine transport via diffusion
   beta-Alanine [extracellular] ⇌ beta-Alanine [periplasm]

19. L-Ornithine transport via diffusion
   L-Ornithine [extracellular] ⇌ L-Ornithine [periplasm]

20. Formaldehyde transport via diffusion
   Formaldehyde [extracellular] ⇌ Formaldehyde [periplasm]

21. Formate transport via diffusion
   Formate [extracellular] ⇌ Formate [periplasm]

22. Glyoxylate transport via diffusion
   Glyoxylate [extracellular] ⇌ Glyoxylate [periplasm]

23. L-Threonine transport via diffusion
   L-Threonine [extracellular] ⇌ L-Threonine [periplasm]

24. L-Tryptophan transport via diffusion
   L-Tryptophan [extracellular] ⇌ L-Tryptophan [periplasm]

25. L-Serine transport via diffusion
   L-Serine [extracellular] ⇌ L-Serine [periplasm]

26. L-phenylalanine transport via diffusion
   L-Phenylalanine [extracellular] ⇌ L-Phenylalanine [periplasm]

27. Glucose transport via diffusion
   D-Glucose [extracellular] ⇌ D-Glucose [periplasm]

28. Acetate transport via diffusion
   Acetate [extracellular] ⇌ Acetate [periplasm]

29. arginine transport via diffusion
   L-Arginine [extracellular] ⇌ L-Arginine [periplasm]

30. L-leucine transport via diffusion
   L-Leucine [extracellular] ⇌ L-Leucine [periplasm]

31. L-isoleucine transport via diffusion
   L-Isoleucine [extracellular] ⇌ L-Isoleucine [periplasm]

32. cysteine transport via diffusion
   L-Cysteine [extracellular] ⇌ L-Cysteine [periplasm]

33. glutamine transport via diffusion
   L-Glutamine [extracellular] ⇌ L-Glutamine [periplasm]

34. histidine transport via diffusion
   L-Histidine [extracellular] ⇌ L-Histidine [periplasm]

35. lysine transport via diffusion
   L-Lysine [extracellular] ⇌ L-Lysine [periplasm]

36. Fe+2 transport via diffusion
   Fe2 [extracellular] ⇌ Fe2 [periplasm]

37. Mn+2 transport via diffusion
   Mn2 [extracellular] ⇌ Mn2 [periplasm]

38. sulfate transport via diffusion
   sulfate [extracellular] ⇌ sulfate [periplasm]

39. thiosulfate transport via diffusion
   Thiosulfate [extracellular] ⇌ thiosulfate [periplasm]

40. heme transport via diffusion
   Heme [extracellular] ⇌ Heme [periplasm]

41. Co2+ transport via diffusion
   Co2 [extracellular] ⇌ Co2 [periplasm]

42. putrescine transport via diffusion
   putrescine [extracellular] ⇌ putrescine [periplasm]

43. spermidine transport via diffusion
   spermidine [extracellular] ⇌ spermidine [periplasm]

44. molybdate transport via diffusion
   Molybdate [extracellular] ⇌ Molybdate [periplasm]

45. thiamine transport via diffusion
   thiamine [extracellular] ⇌ thiamine [periplasm]

46. (R)-2-Methylmalate  transport via diffusion
   (R)-2-Methylmalate [extracellular] ⇌ (R)-2-Methylmalate [periplasm]

47. L-valine transport via diffusion
   L-Valine [extracellular] ⇌ L-Valine [periplasm]

48. 3-Phospho-D-glycerate  transport via diffusion
   3-Phospho-D-glycerate [extracellular] ⇌ 3-Phospho-D-glycerate [periplasm]

49. L-methionine transport via diffusion
   L-Methionine [extracellular] ⇌ L-Methionine [periplasm]

50. oligopeptide (tetrapeptide) transport via diffusion
   L-alanine-D-glutamate-meso-2,6-diaminoheptanedioate-D-alanine [extracellular] ⇌ L-alanine-D-glutamate-meso-2,6-diaminoheptanedioate-D-alanine [periplasm]

51. D-Alanyl-D-alanine transport via diffusion
   D-Alanyl-D-alanine [extracellular] ⇌ D-Alanyl-D-alanine [periplasm]

52. glutathione transport via diffusion
   Glutathione [extracellular] ⇌ Glutathione [periplasm]

53. Hydrogen sulfide transport via diffusion
   Hydrogensulfide [extracellular] ⇌ Hydrogensulfide [periplasm]

54. Glutathione disulfide transport via diffusion
   Glutathionedisulfide [extracellular] ⇌ Glutathionedisulfide [periplasm]

55. cobalamin transport via diffusion
   Cobamidecoenzyme [extracellular] ⇌ Cobamidecoenzyme [periplasm]

56. Cu2+ transport via diffusion
   Cu2+ [extracellular] ⇌ Cu2+ [periplasm]

57. zinc transport via diffusion
   Zinc [extracellular] ⇌ Zinc [periplasm]

58. L-glutamate transport via diffusion
   L-Glutamate [extracellular] ⇌ L-Glutamate [periplasm]

59. L-aspartate transport via diffusion
   L-Aspartate [extracellular] ⇌ L-Aspartate [periplasm]

60. D-fructose transport via diffusion
   D-Fructose [extracellular] ⇌ D-Fructose [periplasm]

61. phosphate transport via diffusion
   Orthophosphate [extracellular] ⇌ Orthophosphate [periplasm]

62. D-ribose transport via diffusion
   D-Ribose [extracellular] ⇌ D-Ribose [periplasm]

63. D-xylose transport via diffusion
   D-Xylose [extracellular] ⇌ D-Xylose [periplasm]

64. trehalose transport via diffusion
   alpha,alpha-Trehalose [extracellular] ⇌ alpha,alpha-Trehalose [periplasm]

65. glycerol transport via diffusion
   Glycerol [extracellular] ⇌ Glycerol [periplasm]

66. H2O transport via diffusion
   H2O [extracellular] ⇌ H2O [periplasm]

67. L-asparagine transport via diffusion
   L-Asparagine [extracellular] ⇌ L-Asparagine [periplasm]

68. choline transport via diffusion
   choline [extracellular] ⇌ choline [periplasm]

69. Biotin transport via diffusion
   Biotin [extracellular] ⇌ Biotin [periplasm]

70. Maltose transport via diffusion
   Maltose [extracellular] ⇌ Maltose [periplasm]

71. glycerol-3-phosphate transport via diffusion
   glycerol-3-phosphate [extracellular] ⇌ glycerol-3-phosphate [periplasm]

72. Fe3+ transport via diffusion
   Fe3 [extracellular] ⇌ Fe3 [periplasm]

73. glycine betaine transport via diffusion
   betaine [extracellular] ⇌ betaine [periplasm]

74. proline transport via diffusion
   L-proline [extracellular] ⇌ L-proline [periplasm]

75. Mannitol transport via diffusion
   Mannitol [extracellular] ⇌ Mannitol [periplasm]

76. sorbitol transport via diffusion
   D-Sorbitol [extracellular] ⇌ D-Sorbitol [periplasm]

77. sucrose transport via diffusion
   Sucrose [extracellular] ⇌ Sucrose [periplasm]

78. Nicotinate transport via diffusion
   Nicotinate [extracellular] ⇌ Nicotinate [periplasm]

79. Photon transport
   Photon [extracellular] → Photon [cytosol]

80. Dimethyl sulfoxide transport via diffusion
   Dimethylsulfoxide [extracellular] ⇌ Dimethylsulfoxide [periplasm]

81. Dimethyl sulfide transport via diffusion
   Dimethylsulfide [extracellular] ⇌ Dimethylsulfide [periplasm]

82. Methanethiol  transport via diffusion
   Methanethiol [extracellular] ⇌ Methanethiol [periplasm]

83. Glycolaldehyde  transport via diffusion
   Glycolaldehyde [extracellular] ⇌ Glycolaldehyde [periplasm]

84. Methanol  transport via diffusion
   Methanol [extracellular] ⇌ Methanol [periplasm]

85. 5'-Methylthioadenosine  transport via diffusion
   5'-Methylthioadenosine [extracellular] ⇌ 5'-Methylthioadenosine [periplasm]

86. Selenide  transport via diffusion
   Selenide [extracellular] ⇌ Selenide [periplasm]

87. 4-Coumarate  transport via diffusion
   4-Coumarate [extracellular] ⇌ 4-Coumarate [periplasm]

88. meso-Tartaric acid  transport via diffusion
   meso-Tartaricacid [extracellular] ⇌ meso-Tartaricacid [periplasm]

89. Ethanolamine  transport via diffusion
   Ethanolamine [extracellular] ⇌ Ethanolamine [periplasm]

90. 5-Methylcytosine  transport via diffusion
   5-Methylcytosine [extracellular] ⇌ 5-Methylcytosine [periplasm]

91. Aminoacetaldehyde  transport via diffusion
   Aminoacetaldehyde [extracellular] ⇌ Aminoacetaldehyde [periplasm]

92. 5'-Deoxyadenosine  transport via diffusion
   5'-Deoxyadenosine [extracellular] ⇌ 5'-Deoxyadenosine [periplasm]

93. Dethiobiotin transport via diffusion
   Dethiobiotin [extracellular] ⇌ Dethiobiotin [periplasm]

94. Nickel transport via diffusion
   Nickel [extracellular] ⇌ Nickel [periplasm]

95. 5,6-Dihydrouracil transport via diffusion
   5,6-Dihydrouracil [extracellular] ⇌ 5,6-Dihydrouracil [periplasm]

96. Cobinamide transport via diffusion
   Cobinamide [extracellular] ⇌ Cobinamide [periplasm]

97. Taurine transport via diffusion
   Taurine [extracellular] ⇌ Taurine [periplasm]

98. Ammonia transport via diffusion
   NH3 [extracellular] ⇌ NH3 [periplasm]

99. Fumarate transport via diffusion
   Fumarate [extracellular] ⇌ Fumarate [periplasm]

100. Pyruvate transport via diffusion
   Pyruvate [extracellular] ⇌ Pyruvate [periplasm]

101. Succinate transport via diffusion
   Succinate [extracellular] ⇌ Succinate [periplasm]

102. Malate transport via diffusion
   (S)-Malate [extracellular] ⇌ (S)-Malate [periplasm]

103. CO2 transport via diffusion
   CO2 [extracellular] ⇌ CO2 [periplasm]

104. O2 transport via diffusion
   Oxygen [extracellular] ⇌ Oxygen [periplasm]

105. Sodium transport via diffusion
   Sodium [extracellular] ⇌ Sodium [periplasm]

106. Calcium transport via diffusion
   Calcium [extracellular] ⇌ Calcium [periplasm]

107. 2-Oxobutanoate transport via diffusion
   2-Oxobutanoate [extracellular] ⇌ 2-Oxobutanoate [periplasm]

108. 2-Oxopentanoic acid transport via diffusion
   2-Oxopentanoicacid [extracellular] ⇌ 2-Oxopentanoicacid [periplasm]

109. 3'-AMP transport via diffusion
   3'-AMP [extracellular] ⇌ 3'-AMP [periplasm]

110. 3'-UMP transport via diffusion
   3'-UMP [extracellular] ⇌ 3'-UMP [periplasm]

111. 3'-GMP transport via diffusion
   3'-GMP [extracellular] ⇌ 3'-GMP [periplasm]

112. 3'-CMP transport via diffusion
   3'-CMP [extracellular] ⇌ 3'-CMP [periplasm]

113. D-Alanine transport via diffusion
   D-Alanine [extracellular] ⇌ D-Alanine [periplasm]

114. L-Alanine transport via diffusion
   L-Alanine [extracellular] ⇌ L-Alanine [periplasm]

115. L-Glycine transport via diffusion
   Glycine [extracellular] ⇌ Glycine [periplasm]

116. Citrate transport via diffusion
   Citrate [extracellular] ⇌ Citrate [periplasm]

117. Mannose transport via diffusion
   D-Mannose [extracellular] ⇌ D-Mannose [periplasm]

118. Sulfite  transport via diffusion
   Sulfite [extracellular] ⇌ Sulfite [periplasm]

119. H+ transport via diffusion
   H [extracellular] ⇌ H [periplasm]

120. 4-Aminobutyraldehyde  transport via diffusion
   4-Aminobutyraldehyde [extracellular] ⇌ 4-Aminobutyraldehyde [periplasm]

121. Nitrite transport via diffusion
   Nitrite [extracellular] ⇌ Nitrite [periplasm]

122. Nitrate  transport via diffusion
   Nitrate [extracellular] ⇌ Nitrate [periplasm]

123. Nitrogen transport via diffusion
   Nitrogen [extracellular] ⇌ Nitrogen [periplasm]

124. 3-Sulfopyruvate  transport via diffusion
   3-Sulfopyruvate [extracellular] ⇌ 3-Sulfopyruvate [periplasm]

125. D-Arabitol transport via diffusion
   D-Arabitol [extracellular] ⇌ D-Arabitol [periplasm]

126. Propanoate  transport via diffusion
   Propanoate [extracellular] ⇌ Propanoate [periplasm]

127. L-Cysteate transport via diffusion
   L-Cysteate [extracellular] ⇌ L-Cysteate [periplasm]

128. D-Proline transport via diffusion
   D-Proline [extracellular] ⇌ D-Proline [periplasm]

129. Hydrogen transport via diffusion
   Hydrogen [extracellular] ⇌ Hydrogen [periplasm]

130. Ethanol transport via diffusion
   Ethanol [extracellular] ⇌ Ethanol [periplasm]

131. D-Glycerate transport via diffusion
   D-Glycerate [extracellular] ⇌ D-Glycerate [periplasm]

132. D-phenylalanine transport via diffusion
   D-Phenylalanine [extracellular] ⇌ D-Phenylalanine [periplasm]

133. Choline phosphate transport via diffusion
   Cholinephosphate [extracellular] ⇌ Cholinephosphate [periplasm]

134. Ribitol transport via diffusion
   Ribitol [extracellular] ⇌ Ribitol [periplasm]

135. Glycolate  transport via diffusion
   Glycolate [extracellular] ⇌ Glycolate [periplasm]

136. 2-Oxoglutarate  transport via diffusion
   2-Oxoglutarate [extracellular] ⇌ 2-Oxoglutarate [periplasm]

137. 4-Hydroxy-2-oxoglutarate  transport via diffusion
   4-Hydroxy-2-oxoglutarate [extracellular] ⇌ 4-Hydroxy-2-oxoglutarate [periplasm]

138. D-Altronate  transport via diffusion
   D-Altronate [extracellular] ⇌ D-Altronate [periplasm]

139. D-Aspartate transport via diffusion
   D-Aspartate [extracellular] ⇌ D-Aspartate [periplasm]

140. 2',3'-Cyclic UMP  transport via diffusion
   2',3'-CyclicUMP [extracellular] ⇌ 2',3'-CyclicUMP [periplasm]

141. 2',3'-Cyclic CMP  transport via diffusion
   2',3'-CyclicCMP [extracellular] ⇌ 2',3'-CyclicCMP [periplasm]

142. 2',3'-Cyclic AMP  transport via diffusion
   2',3'-CyclicAMP [extracellular] ⇌ 2',3'-CyclicAMP [periplasm]

143. 2',3'-Cyclic GMP  transport via diffusion
   2',3'-CyclicGMP [extracellular] ⇌ 2',3'-CyclicGMP [periplasm]

144. Xylitol transport via diffusion
   Xylitol [extracellular] ⇌ Xylitol [periplasm]

145. D-Arabinose transport via diffusion
   D-Arabinose [extracellular] ⇌ D-Arabinose [periplasm]

146. Acetamide  transport via diffusion
   Acetamide [extracellular] ⇌ Acetamide [periplasm]

147. Cys-Gly transport via diffusion
   Cys-Gly [extracellular] ⇌ Cys-Gly [periplasm]

148. Deoxyribose  transport via diffusion
   Deoxyribose [extracellular] ⇌ Deoxyribose [periplasm]

149. D-1-Aminopropan-2-ol O-phosphate  transport via diffusion
   D-1-Aminopropan-2-olO-phosphate [extracellular] ⇌ D-1-Aminopropan-2-olO-phosphate [periplasm]

150. Chitobiose  transport via diffusion
   Chitobiose [extracellular] ⇌ Chitobiose [periplasm]

151. Hippurate  transport via diffusion
   Hippurate [extracellular] ⇌ Hippurate [periplasm]

Subsystem: Transport, outer membrane